ADAMTS5: pathway-derived functional interactions
Reactome functional interaction network. Organism: Homo sapiens.

- ADAMTS5 acts on [catalysis] ACAN, BCAN.
- ADAMTS5 is acted on by [catalysis] B3GLCT, POFUT2.